Computational models of the JAK1/2-STAT1 signaling
Computational models of the JAK1/2-STAT1 signaling. Anna Gambin, et al. JAKSTAT. 2013 Jul 1;2(3):e24672. PMC3772111

Figure 4. Scheme of the JAK1/2-STAT1 pathway model from the work of Rateitschak et al. Waved (transcription and mRNA relocation) and dashed arrows represent delayed processes. Names of variables have been adjusted for a consistency of this review. See text for details.

Automatic matches of the figure's words to Homo sapiens gene names (unchecked): IFNR, STAT1, SOCS1, IRF1
